PA0367 regulon
Pseudomonas aeruginosa PAO1, Abasy Atlas

Regulator gene: transcriptional regulator

Repressed targets (3):
- calB (PA0366), aldehyde dehydrogenase: strong evidence
- PA0365, hypothetical protein: strong evidence
- PA0364, oxidoreductase: strong evidence
